13'-OH-alpha-tocopherol (cpd23161) in ModelSEED biochemistry

formula C29H50O3, charge 0, mass 446.0; SMILES Cc1c(C)c2c(c(C)c1O)CCC(C)(CCCC(C)CCCC(C)CCCC(C)CO)O2; InChIKey URYLCCKXLNXSRS-UHFFFAOYSA-N

Synonyms: 13'-hydroxy-alpha-tocopherol

MetaCyc CPD-11960

Formed in:
- NADPH + O2 + H+ + Vitamin E => H2O + NADP + 13'-OH-alpha-tocopherol (rxn21302, EC 1.14.13.30)
- O2 + Vitamin E + Reduced flavin <=> H2O + H+ + Flavin + 13'-OH-alpha-tocopherol (rxn44021, EC 1.14.14.94)
Consumed in:
- 13'-OH-alpha-tocopherol => 5'-alpha-CMBHC (rxn21304)